EGFR Transactivation by Gastrin

Organism: Homo sapiens
Source: Reactome R-HSA-2179392

Part of: Gastrin-CREB signalling pathway via PKC and MAPK

Gastrin, through the action of diacylglycerol produced from downstream G alpha (q) events, transactivates EGFR via a PKC-mediated pathway by activation of MMP3 (Matrix Metalloproteinase 3) which allows formation of mature HBEGF (heparin-binding epidermal growth factor) by cleaving pro-HBEGF. Mature HBEGF is then free to bind the EGFR, resulting in EGFR activation (Dufresne et al. 2006, Liebmann 2011).
Evidence (PubMed): 20398727, 16816139

Steps in order:

Step 1. Diacylgycerol activates Protein kinase C, alpha type
Diacylglycerol, produced by PLC beta-mediated PIP2 hydrolysis in G alpha (q) signalling, remains in the plasma membrane and binds Protein Kinase C alpha (PKC-alpha), causing PKC-alpha to translocate from the cytosol to the plasma membrane. PKC-alpha is thereby activated and phosphorylates target proteins.
Equation: PRKCA [cytosol] + DAG [plasma membrane] => Protein Kinase C, alpha type: DAG [plasma membrane]
Catalysed by: PRKCA [cytosol], diacylglycerol binding
Where:
  DAG = 1,2-diacyl-sn-glycerol
  Protein Kinase C, alpha type: DAG = complex of PRKCA, DAG
Evidence (PubMed): 11588141, 11997388
Follows, from another pathway: Activated Phospholipase C beta-1 hydrolyzes 1-Phosphatidyl-D-myo-inositol 4,5-bisphosphate (in Acetylcholine regulates insulin secretion)
Leads to: step 2
Leads on, in another pathway, to: Protein kinase C, alpha type phosphorylates MARCKS (in Acetylcholine regulates insulin secretion)

Step 2. Activated PKC-alpha activate MMP3
Gastrin activated PKC pathway leads to the induction of matrix metalloproteinase 3 (MMP3) synthesis (Reuben et al. 2002). The cleavage and autocatalysis steps to obtain the fully activated form of MMP3 have been omitted here.
Equation: MMP3 => MMP3(100-477)
Compartment: extracellular region
Catalysed by: Protein Kinase C, alpha type: DAG [plasma membrane], calcium,diacylglycerol-dependent serine/threonine kinase activity (EC 2.7.11.13)
Evidence (PubMed): 11836255
Leads to: step 3

Step 3. Active MMP3 can cleave pro-HBEGF to form active HBEGF
Gastrin can induce cleavage of pro-HBEGF via MMP3, releasing mature HBEGF. This event is based on evidence from mouse experiments (Suzuki et al. 1997).
Equation: HBEGF(20-208) [plasma membrane] => HBEGF(149-208) [extracellular region] + HBEGF(20-62) [extracellular region] + HBEGF(63-148) [extracellular region]
Catalysed by: MMP3(100-477) [extracellular region], metalloendopeptidase activity (EC 3.4.24.-)
Evidence (PubMed): 9395517
Leads to: step 4

Step 4. Mature HBEGF binds to EGFR, triggering dimerisation and autophosphorylation of the receptor
The heparin-binding EGF growth factor (HBEGF) is a member of the EGF family of growth factors that binds to and activates the EGF receptor EGFR/ErbB1 and ErbB4 (not shown here) (Higashiyama et al. 1991, Elenius et al. 1997). The details which describe receptor dimerisation on ligand binding and autophosphorylation from experiments in mice have been omitted here.
Equation: HBEGF(63-148) [extracellular region] + EGFR [plasma membrane] => HB-EGF:p-6Y-EGFR dimer [plasma membrane]
Where:
  HB-EGF:p-6Y-EGFR dimer = complex of 2 HB-EGF:p-6Y-EGFR
  HB-EGF:p-6Y-EGFR = complex of HBEGF(63-148), p-6Y-EGFR
  p-6Y-EGFR: with O4'-phospho-L-tyrosine at 1016, O4'-phospho-L-tyrosine at 1069, O4'-phospho-L-tyrosine at 1092, O4'-phospho-L-tyrosine at 1110, O4'-phospho-L-tyrosine at 1172, O4'-phospho-L-tyrosine at 1197
Evidence (PubMed): 9135143, 1840698
Leads to: step 5

Step 5. GRB2:SOS1 binds to HBEGF:p-Y-EGFR
Cytoplasmic target proteins containing the SH2 domain can bind to activated EGFR. One such protein, growth factor receptor-bound protein 2 (GRB2), can bind activated EGFR with its SH2 domain whilst in complex with SOS through its SH3 domain. GRB2 can bind at either Y1068 and/or Y1086 autophosphorylation sites on the receptor (Batzer et al. 1994, Okutani et al. 1994).
Equation: GRB2-1:SOS1 [cytosol] + HB-EGF:p-6Y-EGFR dimer [plasma membrane] => GRB2:SOS1:HB-EGF:p-6Y-EGFR [plasma membrane]
Where:
  GRB2-1:SOS1 = complex of GRB2-1, SOS1
  GRB2:SOS1:HB-EGF:p-6Y-EGFR = complex of GRB2-1:SOS1, HB-EGF:p-6Y-EGFR dimer
Evidence (PubMed): 7518560, 7527043
Leads to: step 6
Leads on, in another pathway, to: RAS GEFs promote RAS nucleotide exchange (in RAF/MAP kinase cascade)

Step 6. SOS1-mediated nucleotide exchange of RAS (HB-EFG-initiated)
SOS1 is the guanine nucleotide exchange factor (GEF) for RAS. SOS1 activates RAS nucleotide exchange from the inactive form (bound to GDP) to an active form (bound to GTP) (Chardin et al. 1993).
Equation: p21 RAS:GDP [plasma membrane] + GTP [cytosol] => GDP [cytosol] + p21 RAS:GTP [plasma membrane]
Catalysed by: GRB2:SOS1:HB-EGF:p-6Y-EGFR [plasma membrane], guanyl-nucleotide exchange factor activity
Where:
  p21 RAS:GDP = complex of GDP, mature p21 RAS
  mature p21 RAS = any of S-Farn-Me-PalmS KRAS4A, S-Farn-Me PalmS NRAS, S-Farn-Me-2xPalmS HRAS, S-Farn-Me KRAS4B
  S-Farn-Me-PalmS KRAS4A: with S-farnesyl-L-cysteine methyl ester at 186, S-palmitoyl-L-cysteine at 180
  S-Farn-Me PalmS NRAS: with S-farnesyl-L-cysteine methyl ester at 186, S-palmitoyl-L-cysteine at 181
  S-Farn-Me-2xPalmS HRAS: with S-farnesyl-L-cysteine methyl ester at 186, S-palmitoyl-L-cysteine at 181, S-palmitoyl-L-cysteine at 184
  S-Farn-Me KRAS4B: with S-farnesyl-L-cysteine methyl ester at 185
  p21 RAS:GTP = complex of GTP, mature p21 RAS
Evidence (PubMed): 8493579

Members (9): EGFR, GRB2, HBEGF, HRAS, KRAS, MMP3, NRAS, PRKCA, SOS1